Itgam: innate immunity interactions
Curated in InnateDB. Organism: Mus musculus.

Runx3 physically associates with Itgam gene (physical association; Itgam DNA). chromatin immunoprecipitation array, dendritic cell, bone marrow, PMID 24204843